Olfr172 (MGI:MGI:3030006)
GO-CAM causal activity model. Organism: Mus musculus.

Annotated activities:
- Or5k1b acts causally upstream of or within sensory perception of smell [sequence alignment: PMID 14611657]
- Or5k1b acts causally upstream of or within G protein-coupled receptor signaling pathway [sequence alignment: PMID 14611657]
- Or5k1b has olfactory receptor activity [sequence alignment: PMID 14611657]
Other statements:
- Or5k1b (located in membrane) [sequence alignment: PMID 14611657]